Relations of Homo sapiens WEE1 in PhosphoSitePlus, through Pathway Commons

WEE1 controls phosphorylation of CDK1 [PMID 1384126, 1532335, 1836978, 1850698, 7743995, 7841526 and 269 more]; CDK2 [PMID 1396589, 7743995, 9038181, 11298456, 11585773, 12181445 and 115 more]; ERG [PMID 32871104]; HSP90AA1 [PMID 20159553].
WEE1 has its phosphorylation controlled by AKT1 [PMID 15150265, 15964826, 21389100, 21659604, 26683224, 29042482 and 4 more]; BRSK1 [PMID 15150265, 15964826, 21389100, 21659604, 26683224, 29042482 and 4 more]; CDK1 [PMID 15070733, 15302935, 15350223, 16085715, 17192257, 18220336 and 24 more]; CSNK1D [PMID 24817118]; CSNK2A1 [PMID 16085715, 18469858]; GSK3B [PMID 24817118]; PLK1 [PMID 7681363, 8515817, 15037762, 15070733, 15350223, 16085715 and 1 more].